# Serine/threonine kinase 38
Class: enzyme
Family: NDR family
Genes: human STK38; mouse Stk38; rat Stk38

Ligands:
1. compound 35 [PMID: 20684608] (inhibitor, inhibition; human; PMID 20684608)